3-(4-pyridyl)-1H-indole (part 2 of 2)
Homo sapiens, Comparative Toxicogenomics Database, MeSH C569798

- [4-(2-(5,6,7,8-tetrahydro-5,5,8,8-tetramethyl-2-naphthalenyl)-1-propenyl)benzoic acid co-treated with Chir 99021 co-treated with 3-(4-pyridyl)-1H-indole co-treated with Hydrocortisone co-treated with EGF protein co-treated with FGF9 protein] results in decreased expression of SPTSSB mRNA (PMID 34480604)
- [4-(2-(5,6,7,8-tetrahydro-5,5,8,8-tetramethyl-2-naphthalenyl)-1-propenyl)benzoic acid co-treated with Chir 99021 co-treated with 3-(4-pyridyl)-1H-indole co-treated with Hydrocortisone co-treated with EGF protein co-treated with FGF9 protein] results in decreased expression of SRXN1 mRNA (PMID 34480604)
- [4-(2-(5,6,7,8-tetrahydro-5,5,8,8-tetramethyl-2-naphthalenyl)-1-propenyl)benzoic acid co-treated with Chir 99021 co-treated with 3-(4-pyridyl)-1H-indole co-treated with Hydrocortisone co-treated with EGF protein co-treated with FGF9 protein] results in decreased expression of TM4SF4 mRNA (PMID 34480604)
- [4-(2-(5,6,7,8-tetrahydro-5,5,8,8-tetramethyl-2-naphthalenyl)-1-propenyl)benzoic acid co-treated with Chir 99021 co-treated with 3-(4-pyridyl)-1H-indole co-treated with Hydrocortisone co-treated with EGF protein co-treated with FGF9 protein] results in decreased expression of TTR mRNA (PMID 34480604)
- [4-(2-(5,6,7,8-tetrahydro-5,5,8,8-tetramethyl-2-naphthalenyl)-1-propenyl)benzoic acid co-treated with Chir 99021 co-treated with 3-(4-pyridyl)-1H-indole co-treated with Hydrocortisone co-treated with EGF protein co-treated with FGF9 protein] results in decreased expression of UGT2A3 mRNA (PMID 34480604)
- [4-(2-(5,6,7,8-tetrahydro-5,5,8,8-tetramethyl-2-naphthalenyl)-1-propenyl)benzoic acid co-treated with Chir 99021 co-treated with 3-(4-pyridyl)-1H-indole co-treated with Hydrocortisone co-treated with EGF protein co-treated with FGF9 protein] results in increased expression of EMX2 mRNA (PMID 34480604)
- [4-(2-(5,6,7,8-tetrahydro-5,5,8,8-tetramethyl-2-naphthalenyl)-1-propenyl)benzoic acid co-treated with Chir 99021 co-treated with 3-(4-pyridyl)-1H-indole co-treated with Hydrocortisone co-treated with EGF protein co-treated with FGF9 protein] results in increased expression of FABP1 mRNA (PMID 34480604)
- [4-(2-(5,6,7,8-tetrahydro-5,5,8,8-tetramethyl-2-naphthalenyl)-1-propenyl)benzoic acid co-treated with Chir 99021 co-treated with 3-(4-pyridyl)-1H-indole co-treated with Hydrocortisone co-treated with EGF protein co-treated with FGF9 protein] results in increased expression of FAH mRNA (PMID 34480604)
- [4-(2-(5,6,7,8-tetrahydro-5,5,8,8-tetramethyl-2-naphthalenyl)-1-propenyl)benzoic acid co-treated with Chir 99021 co-treated with 3-(4-pyridyl)-1H-indole co-treated with Hydrocortisone co-treated with EGF protein co-treated with FGF9 protein] results in increased expression of FBXO32 mRNA (PMID 34480604)
- [4-(2-(5,6,7,8-tetrahydro-5,5,8,8-tetramethyl-2-naphthalenyl)-1-propenyl)benzoic acid co-treated with Chir 99021 co-treated with 3-(4-pyridyl)-1H-indole co-treated with Hydrocortisone co-treated with EGF protein co-treated with FGF9 protein] results in increased expression of FGF7 mRNA (PMID 34480604)
- [4-(2-(5,6,7,8-tetrahydro-5,5,8,8-tetramethyl-2-naphthalenyl)-1-propenyl)benzoic acid co-treated with Chir 99021 co-treated with 3-(4-pyridyl)-1H-indole co-treated with Hydrocortisone co-treated with EGF protein co-treated with FGF9 protein] results in increased expression of FLRT3 mRNA (PMID 34480604)
- [4-(2-(5,6,7,8-tetrahydro-5,5,8,8-tetramethyl-2-naphthalenyl)-1-propenyl)benzoic acid co-treated with Chir 99021 co-treated with 3-(4-pyridyl)-1H-indole co-treated with Hydrocortisone co-treated with EGF protein co-treated with FGF9 protein] results in increased expression of GADD45A mRNA (PMID 34480604)
- [4-(2-(5,6,7,8-tetrahydro-5,5,8,8-tetramethyl-2-naphthalenyl)-1-propenyl)benzoic acid co-treated with Chir 99021 co-treated with 3-(4-pyridyl)-1H-indole co-treated with Hydrocortisone co-treated with EGF protein co-treated with FGF9 protein] results in increased expression of GATA6 mRNA (PMID 34480604)
- [4-(2-(5,6,7,8-tetrahydro-5,5,8,8-tetramethyl-2-naphthalenyl)-1-propenyl)benzoic acid co-treated with Chir 99021 co-treated with 3-(4-pyridyl)-1H-indole co-treated with Hydrocortisone co-treated with EGF protein co-treated with FGF9 protein] results in increased expression of GCLM mRNA (PMID 34480604)
- [4-(2-(5,6,7,8-tetrahydro-5,5,8,8-tetramethyl-2-naphthalenyl)-1-propenyl)benzoic acid co-treated with Chir 99021 co-treated with 3-(4-pyridyl)-1H-indole co-treated with Hydrocortisone co-treated with EGF protein co-treated with FGF9 protein] results in increased expression of GPR183 mRNA (PMID 34480604)
- [4-(2-(5,6,7,8-tetrahydro-5,5,8,8-tetramethyl-2-naphthalenyl)-1-propenyl)benzoic acid co-treated with Chir 99021 co-treated with 3-(4-pyridyl)-1H-indole co-treated with Hydrocortisone co-treated with EGF protein co-treated with FGF9 protein] results in increased expression of GRIA2 mRNA (PMID 34480604)
- [4-(2-(5,6,7,8-tetrahydro-5,5,8,8-tetramethyl-2-naphthalenyl)-1-propenyl)benzoic acid co-treated with Chir 99021 co-treated with 3-(4-pyridyl)-1H-indole co-treated with Hydrocortisone co-treated with EGF protein co-treated with FGF9 protein] results in increased expression of GRIA3 mRNA (PMID 34480604)
- [4-(2-(5,6,7,8-tetrahydro-5,5,8,8-tetramethyl-2-naphthalenyl)-1-propenyl)benzoic acid co-treated with Chir 99021 co-treated with 3-(4-pyridyl)-1H-indole co-treated with Hydrocortisone co-treated with EGF protein co-treated with FGF9 protein] results in increased expression of GSTO1 mRNA (PMID 34480604)
- [4-(2-(5,6,7,8-tetrahydro-5,5,8,8-tetramethyl-2-naphthalenyl)-1-propenyl)benzoic acid co-treated with Chir 99021 co-treated with 3-(4-pyridyl)-1H-indole co-treated with Hydrocortisone co-treated with EGF protein co-treated with FGF9 protein] results in increased expression of GUCY1A1 mRNA (PMID 34480604)
- [4-(2-(5,6,7,8-tetrahydro-5,5,8,8-tetramethyl-2-naphthalenyl)-1-propenyl)benzoic acid co-treated with Chir 99021 co-treated with 3-(4-pyridyl)-1H-indole co-treated with Hydrocortisone co-treated with EGF protein co-treated with FGF9 protein] results in increased expression of HAND2 mRNA (PMID 34480604)
- [4-(2-(5,6,7,8-tetrahydro-5,5,8,8-tetramethyl-2-naphthalenyl)-1-propenyl)benzoic acid co-treated with Chir 99021 co-treated with 3-(4-pyridyl)-1H-indole co-treated with Hydrocortisone co-treated with EGF protein co-treated with FGF9 protein] results in increased expression of HAVCR1 mRNA (PMID 34480604)
- [4-(2-(5,6,7,8-tetrahydro-5,5,8,8-tetramethyl-2-naphthalenyl)-1-propenyl)benzoic acid co-treated with Chir 99021 co-treated with 3-(4-pyridyl)-1H-indole co-treated with Hydrocortisone co-treated with EGF protein co-treated with FGF9 protein] results in increased expression of HOXA1 mRNA (PMID 34480604)
- [4-(2-(5,6,7,8-tetrahydro-5,5,8,8-tetramethyl-2-naphthalenyl)-1-propenyl)benzoic acid co-treated with Chir 99021 co-treated with 3-(4-pyridyl)-1H-indole co-treated with Hydrocortisone co-treated with EGF protein co-treated with FGF9 protein] results in increased expression of HOXA2 mRNA (PMID 34480604)
- [4-(2-(5,6,7,8-tetrahydro-5,5,8,8-tetramethyl-2-naphthalenyl)-1-propenyl)benzoic acid co-treated with Chir 99021 co-treated with 3-(4-pyridyl)-1H-indole co-treated with Hydrocortisone co-treated with EGF protein co-treated with FGF9 protein] results in increased expression of HOXA5 mRNA (PMID 34480604)
- [4-(2-(5,6,7,8-tetrahydro-5,5,8,8-tetramethyl-2-naphthalenyl)-1-propenyl)benzoic acid co-treated with Chir 99021 co-treated with 3-(4-pyridyl)-1H-indole co-treated with Hydrocortisone co-treated with EGF protein co-treated with FGF9 protein] results in increased expression of HOXB3 mRNA (PMID 34480604)
- [4-(2-(5,6,7,8-tetrahydro-5,5,8,8-tetramethyl-2-naphthalenyl)-1-propenyl)benzoic acid co-treated with Chir 99021 co-treated with 3-(4-pyridyl)-1H-indole co-treated with Hydrocortisone co-treated with EGF protein co-treated with FGF9 protein] results in increased expression of HOXD4 mRNA (PMID 34480604)
- [4-(2-(5,6,7,8-tetrahydro-5,5,8,8-tetramethyl-2-naphthalenyl)-1-propenyl)benzoic acid co-treated with Chir 99021 co-treated with 3-(4-pyridyl)-1H-indole co-treated with Hydrocortisone co-treated with EGF protein co-treated with FGF9 protein] results in increased expression of HOXD8 mRNA (PMID 34480604)
- [4-(2-(5,6,7,8-tetrahydro-5,5,8,8-tetramethyl-2-naphthalenyl)-1-propenyl)benzoic acid co-treated with Chir 99021 co-treated with 3-(4-pyridyl)-1H-indole co-treated with Hydrocortisone co-treated with EGF protein co-treated with FGF9 protein] results in increased expression of IFI44 mRNA (PMID 34480604)
- [4-(2-(5,6,7,8-tetrahydro-5,5,8,8-tetramethyl-2-naphthalenyl)-1-propenyl)benzoic acid co-treated with Chir 99021 co-treated with 3-(4-pyridyl)-1H-indole co-treated with Hydrocortisone co-treated with EGF protein co-treated with FGF9 protein] results in increased expression of IGFBP7 mRNA (PMID 34480604)
- [4-(2-(5,6,7,8-tetrahydro-5,5,8,8-tetramethyl-2-naphthalenyl)-1-propenyl)benzoic acid co-treated with Chir 99021 co-treated with 3-(4-pyridyl)-1H-indole co-treated with Hydrocortisone co-treated with EGF protein co-treated with FGF9 protein] results in increased expression of IGHV3 mRNA (PMID 34480604)
- [4-(2-(5,6,7,8-tetrahydro-5,5,8,8-tetramethyl-2-naphthalenyl)-1-propenyl)benzoic acid co-treated with Chir 99021 co-treated with 3-(4-pyridyl)-1H-indole co-treated with Hydrocortisone co-treated with EGF protein co-treated with FGF9 protein] results in increased expression of IL1R1 mRNA (PMID 34480604)
- [4-(2-(5,6,7,8-tetrahydro-5,5,8,8-tetramethyl-2-naphthalenyl)-1-propenyl)benzoic acid co-treated with Chir 99021 co-treated with 3-(4-pyridyl)-1H-indole co-treated with Hydrocortisone co-treated with EGF protein co-treated with FGF9 protein] results in increased expression of ISL1 mRNA (PMID 34480604)
- [4-(2-(5,6,7,8-tetrahydro-5,5,8,8-tetramethyl-2-naphthalenyl)-1-propenyl)benzoic acid co-treated with Chir 99021 co-treated with 3-(4-pyridyl)-1H-indole co-treated with Hydrocortisone co-treated with EGF protein co-treated with FGF9 protein] results in increased expression of KEAP1 mRNA (PMID 34480604)
- [4-(2-(5,6,7,8-tetrahydro-5,5,8,8-tetramethyl-2-naphthalenyl)-1-propenyl)benzoic acid co-treated with Chir 99021 co-treated with 3-(4-pyridyl)-1H-indole co-treated with Hydrocortisone co-treated with EGF protein co-treated with FGF9 protein] results in increased expression of KRT6A mRNA (PMID 34480604)
- [4-(2-(5,6,7,8-tetrahydro-5,5,8,8-tetramethyl-2-naphthalenyl)-1-propenyl)benzoic acid co-treated with Chir 99021 co-treated with 3-(4-pyridyl)-1H-indole co-treated with Hydrocortisone co-treated with EGF protein co-treated with FGF9 protein] results in increased expression of LEF1 mRNA (PMID 34480604)
- [4-(2-(5,6,7,8-tetrahydro-5,5,8,8-tetramethyl-2-naphthalenyl)-1-propenyl)benzoic acid co-treated with Chir 99021 co-treated with 3-(4-pyridyl)-1H-indole co-treated with Hydrocortisone co-treated with EGF protein co-treated with FGF9 protein] results in increased expression of LUM mRNA (PMID 34480604)
- [4-(2-(5,6,7,8-tetrahydro-5,5,8,8-tetramethyl-2-naphthalenyl)-1-propenyl)benzoic acid co-treated with Chir 99021 co-treated with 3-(4-pyridyl)-1H-indole co-treated with Hydrocortisone co-treated with EGF protein co-treated with FGF9 protein] results in increased expression of MLIP mRNA (PMID 34480604)
- [4-(2-(5,6,7,8-tetrahydro-5,5,8,8-tetramethyl-2-naphthalenyl)-1-propenyl)benzoic acid co-treated with Chir 99021 co-treated with 3-(4-pyridyl)-1H-indole co-treated with Hydrocortisone co-treated with EGF protein co-treated with FGF9 protein] results in increased expression of MPZL1 mRNA (PMID 34480604)
- [4-(2-(5,6,7,8-tetrahydro-5,5,8,8-tetramethyl-2-naphthalenyl)-1-propenyl)benzoic acid co-treated with Chir 99021 co-treated with 3-(4-pyridyl)-1H-indole co-treated with Hydrocortisone co-treated with EGF protein co-treated with FGF9 protein] results in increased expression of NR2F1 mRNA (PMID 34480604)
- [4-(2-(5,6,7,8-tetrahydro-5,5,8,8-tetramethyl-2-naphthalenyl)-1-propenyl)benzoic acid co-treated with Chir 99021 co-treated with 3-(4-pyridyl)-1H-indole co-treated with Hydrocortisone co-treated with EGF protein co-treated with FGF9 protein] results in increased expression of NR2F2 mRNA (PMID 34480604)
- [4-(2-(5,6,7,8-tetrahydro-5,5,8,8-tetramethyl-2-naphthalenyl)-1-propenyl)benzoic acid co-treated with Chir 99021 co-treated with 3-(4-pyridyl)-1H-indole co-treated with Hydrocortisone co-treated with EGF protein co-treated with FGF9 protein] results in increased expression of PDE1A mRNA (PMID 34480604)
- [4-(2-(5,6,7,8-tetrahydro-5,5,8,8-tetramethyl-2-naphthalenyl)-1-propenyl)benzoic acid co-treated with Chir 99021 co-treated with 3-(4-pyridyl)-1H-indole co-treated with Hydrocortisone co-treated with EGF protein co-treated with FGF9 protein] results in increased expression of RARA mRNA (PMID 34480604)
- [4-(2-(5,6,7,8-tetrahydro-5,5,8,8-tetramethyl-2-naphthalenyl)-1-propenyl)benzoic acid co-treated with Chir 99021 co-treated with 3-(4-pyridyl)-1H-indole co-treated with Hydrocortisone co-treated with EGF protein co-treated with FGF9 protein] results in increased expression of RBM20 mRNA (PMID 34480604)
- [4-(2-(5,6,7,8-tetrahydro-5,5,8,8-tetramethyl-2-naphthalenyl)-1-propenyl)benzoic acid co-treated with Chir 99021 co-treated with 3-(4-pyridyl)-1H-indole co-treated with Hydrocortisone co-treated with EGF protein co-treated with FGF9 protein] results in increased expression of RRAD mRNA (PMID 34480604)
- [4-(2-(5,6,7,8-tetrahydro-5,5,8,8-tetramethyl-2-naphthalenyl)-1-propenyl)benzoic acid co-treated with Chir 99021 co-treated with 3-(4-pyridyl)-1H-indole co-treated with Hydrocortisone co-treated with EGF protein co-treated with FGF9 protein] results in increased expression of SEMA3C mRNA (PMID 34480604)
- [4-(2-(5,6,7,8-tetrahydro-5,5,8,8-tetramethyl-2-naphthalenyl)-1-propenyl)benzoic acid co-treated with Chir 99021 co-treated with 3-(4-pyridyl)-1H-indole co-treated with Hydrocortisone co-treated with EGF protein co-treated with FGF9 protein] results in increased expression of SH3BP5 mRNA (PMID 34480604)
- [4-(2-(5,6,7,8-tetrahydro-5,5,8,8-tetramethyl-2-naphthalenyl)-1-propenyl)benzoic acid co-treated with Chir 99021 co-treated with 3-(4-pyridyl)-1H-indole co-treated with Hydrocortisone co-treated with EGF protein co-treated with FGF9 protein] results in increased expression of SQSTM1 mRNA (PMID 34480604)
- [4-(2-(5,6,7,8-tetrahydro-5,5,8,8-tetramethyl-2-naphthalenyl)-1-propenyl)benzoic acid co-treated with Chir 99021 co-treated with 3-(4-pyridyl)-1H-indole co-treated with Hydrocortisone co-treated with EGF protein co-treated with FGF9 protein] results in increased expression of STMN2 mRNA (PMID 34480604)
- [4-(2-(5,6,7,8-tetrahydro-5,5,8,8-tetramethyl-2-naphthalenyl)-1-propenyl)benzoic acid co-treated with Chir 99021 co-treated with 3-(4-pyridyl)-1H-indole co-treated with Hydrocortisone co-treated with EGF protein co-treated with FGF9 protein] results in increased expression of TBX2 mRNA (PMID 34480604)
- [4-(2-(5,6,7,8-tetrahydro-5,5,8,8-tetramethyl-2-naphthalenyl)-1-propenyl)benzoic acid co-treated with Chir 99021 co-treated with 3-(4-pyridyl)-1H-indole co-treated with Hydrocortisone co-treated with EGF protein co-treated with FGF9 protein] results in increased expression of TFAP2A mRNA (PMID 34480604)
- [4-(2-(5,6,7,8-tetrahydro-5,5,8,8-tetramethyl-2-naphthalenyl)-1-propenyl)benzoic acid co-treated with Chir 99021 co-treated with 3-(4-pyridyl)-1H-indole co-treated with Hydrocortisone co-treated with EGF protein co-treated with FGF9 protein] results in increased expression of TFAP2B mRNA (PMID 34480604)
- [4-(2-(5,6,7,8-tetrahydro-5,5,8,8-tetramethyl-2-naphthalenyl)-1-propenyl)benzoic acid co-treated with Chir 99021 co-treated with 3-(4-pyridyl)-1H-indole co-treated with Hydrocortisone co-treated with EGF protein co-treated with FGF9 protein] results in increased expression of TF mRNA (PMID 34480604)
- [4-(2-(5,6,7,8-tetrahydro-5,5,8,8-tetramethyl-2-naphthalenyl)-1-propenyl)benzoic acid co-treated with Chir 99021 co-treated with 3-(4-pyridyl)-1H-indole co-treated with Hydrocortisone co-treated with EGF protein co-treated with FGF9 protein] results in increased expression of TXNRD1 mRNA (PMID 34480604)
- [4-(2-(5,6,7,8-tetrahydro-5,5,8,8-tetramethyl-2-naphthalenyl)-1-propenyl)benzoic acid co-treated with Chir 99021 co-treated with 3-(4-pyridyl)-1H-indole co-treated with Hydrocortisone co-treated with EGF protein co-treated with FGF9 protein] results in increased expression of VCAM1 mRNA (PMID 34480604)
- [4-(2-(5,6,7,8-tetrahydro-5,5,8,8-tetramethyl-2-naphthalenyl)-1-propenyl)benzoic acid co-treated with Chir 99021 co-treated with 3-(4-pyridyl)-1H-indole co-treated with Hydrocortisone co-treated with EGF protein co-treated with FGF9 protein] results in increased expression of VGLL1 mRNA (PMID 34480604)
- [4-(2-(5,6,7,8-tetrahydro-5,5,8,8-tetramethyl-2-naphthalenyl)-1-propenyl)benzoic acid co-treated with Chir 99021 co-treated with 3-(4-pyridyl)-1H-indole co-treated with Hydrocortisone co-treated with EGF protein co-treated with FGF9 protein] results in increased expression of ZFAND2A mRNA (PMID 34480604)

Effects on cell and tissue processes:
- [4-(2-(5,6,7,8-tetrahydro-5,5,8,8-tetramethyl-2-naphthalenyl)-1-propenyl)benzoic acid co-treated with Chir 99021 co-treated with 3-(4-pyridyl)-1H-indole co-treated with Hydrocortisone co-treated with EGF protein co-treated with FGF9 protein] results in increased positive regulation of nephron tubule epithelial cell differentiation, in Induced Pluripotent Stem Cells (PMID 34480604)
